Text mining of the figure suggests these Mus musculus genes: ras, Grb2, Mtor

Caption: RAS/RAF/MEK/ERK signaling pathway. RTK: receptor tyrosine kinase; GRB: growth factor receptor bound protein; SOS: Son of Sevenless homolog; GDP: guanosine diphosphate; GTP: guanosine triphosphate; RAS: rat sarcoma viral oncogene; RAF: v-raf murine sarcoma viral oncogene; MEK: mitogen-activated protein kinase kinase; ERK: extracellular signal-regulated kinase; PI3K: phosphatidylinositol 3-kinase; AKT: protein kinase B; mTOR: mammalian target of rapamycin; NF-kB: nuclear factor-kB
Paper: MEK inhibitors for the treatment of non-small cell lung cancer. Jing Han, et al. J Hematol Oncol. 2021;14:1. PMC7786519, F2
Pathway figure: RAS/RAF/MEK/ERK signaling pathway
